Nefl (neurofilament light chain)
Rattus norvegicus, PhosphoSitePlus regulatory sites

Protein type: Cytoskeletal
UniProt: P19527

Modified sites with a known effect (1):
- S56 phosphorylation: SSLSVRRsYSSSSGS | domain Filament_head | process: cytoskeletal reorganization | PMID 22705628
